Text mining of the figure suggests these Homo sapiens genes: NOTCH3, COL4A2, HGF, HOTAIR, TWIST1, FZD7, KRAS

Caption: Survival mechanisms of ovarian cancer spheroids in ascites. Several signaling pathway are involved in anoikis resistance, such as AKT pathway, Bcl-2 pathway, and Wnt/β-catenin pathway. Resistance to chemotherapeutic drugs may be due to spherical structure, drug resistance-related proteins, CSCs and other non-tumor cells present in spheroids. Other mechanisms such as immune escape may also contribute to survival of spheroids. FZD7, Frizzled family receptor 7; PIK3R3, phosphoinositide-3-kinase regulatory subunit 3; COL4A2, type IV α2 collagen; TrkB, tropomysin related kinase B; HGF, hepatocyte growth factor; ERK, extracellular signal-regulated kinase; FAK, focal adhesion kinase; CSC, cancer stem cell
Paper: Beyond tumor-associated macrophages involved in spheroid formation and dissemination: Novel insights for ovarian cancer therapy (Review). Yuchen Liu, et al. Int J Oncol. 2024 Dec;65(6). PMC11575928, F2
Pathway figure: Survival mechanisms of ovarian cancer spheroids in ascites
